Curated chemical-gene interactions, Comparative Toxicogenomics Database
Organism: Phoca largha

The compound results in increased activity of protein:
- CYP1A1 (PMID 11951954)

The compound results in increased expression of protein:
- CYP1A1 (PMID 11951954)

Compound: Polychlorinated Biphenyls (MeSH D011078)
